# GALR1
Type: protein
Organism: Homo sapiens
Identifier: P47211
Protein name: Galanin receptor type 1

Targets:
1. GALR1 up-regulates the activity of GNAI1 by binding. PMID 31160049
2. GALR1 up-regulates the activity of GNAI3 by binding. PMID 31160049
3. GALR1 up-regulates the activity of GNAO1 by binding. PMID 31160049, PMID 37742189